One subsystem of iKS1317 (BioModels BIOMD0000001087), a genome-scale metabolic model of an unnamed organism: 1 reaction and 4 genes.
The model assigns no subsystems; reactions are grouped by the KEGG pathway of their KEGG reaction, so a group may be only a fragment of its pathway.

- H2O + 2 H+ + Urea => CO2 + 2 Ammonium in the cytoplasm. urease (EC 3.5.1.5), encoded by (ureC and ureB and ureA) or (ureAB and ureC).

Subsystem: Atrazine degradation